Organism: Pectobacterium atrosepticum (strain SCRI 1043 / ATCC BAA-672) (Erwinia carotovora subsp. atroseptica)

Member: Glycogen synthase, gene glgA (ECA4148), UniProt Q6CZK3, EC 2.4.1.21
  [(1->4)-alpha-D-glucosyl](n) + ADP-alpha-D-glucose = [(1->4)-alpha-D-glucosyl](n+1) + ADP + H(+) [RHEA:18189]
  Function: Synthesizes alpha-1,4-glucan chains using ADP-glucose.
  Evidence for the pathway: by sequence model
Member: 1,4-alpha-glucan branching enzyme GlgB, gene glgB (ECA4151), UniProt Q6CZK0, EC 2.4.1.18
  Transfers a segment of a (1->4)-alpha-D-glucan chain to a primary hydroxy group in a similar glucan chain.
  Evidence for the pathway: by sequence model
Member: Glucose-1-phosphate adenylyltransferase, gene glgC (ECA4149), UniProt Q6CZK2, EC 2.7.7.27
  alpha-D-glucose 1-phosphate + ATP + H(+) = ADP-alpha-D-glucose + diphosphate [RHEA:12120]
  Evidence for the pathway: by sequence model

Pathway: glycogen biosynthesis (glycan biosynthesis) in Pectobacterium atrosepticum (strain SCRI 1043 / ATCC BAA-672) (Erwinia carotovora subsp. atroseptica).
